Text mining of the figure suggests these Homo sapiens genes: FGFR4, FGF19, BAS, CYP7A1, NOTCH1, PC, USP53, CFTR
Text mining of the figure suggests these Mus musculus genes: Fgfr4, Bas, Cyp7a1, Notch1, ap, Ps, pc, Usp53, Cftr

Caption: Simplified representation of the proteins expressed by the genes involved in cholestasis disorders and the main pathway of synthesis, transport and reuptake of BA in the liver and in the gut. Here we summarized the primary inherited cholestatic disorders in which metabolic and hepatobiliary diseases cause impaired BAs excretion. BAs are synthesized from cholesterol by CYP7A1 and then transported into canaliculi through the BSEP (PFIC2). Liver storage of BAs leads to liver injury, itching and increased risk of HBCs. Other constituents of bile include PC, transported by canalicular MDR3 (PFIC3), and PS, shuttled by canalicular ATP8B1 (PFIC1). Between disorders of membrane transporter or polarity, there is Dubin Johnson syndrome, where mutations in ABCC2 cause defects in MRP2, organic anions and bilirubin glucuronide transporter. Instead, ATP8B1 encodes MDR1 that translocates drugs and phospholipids across the hepatocyte membrane; it is responsible for developing resistance to anticancer drugs. The TJP2 (PFIC4), Claudine (neonatal ichthyosis sclerosing cholangitis), and USP53 (PFIC8) proteins are necessary to maintain the canalicular membrane polarity of hepatocytes and inhibit the reflux of BAs back into the cell: disorders of cytoskeletal and tight junction proteins cause cholestasis. The primary regulator of BAs metabolism is FXR (PFIC5): FXR inhibits CYP7A1 expression, stimulates the synthesis of FGF-19 to inhibit CYP7A1 expression through the FGFR4 pathway in the hepatocytes, stimulates BSEP to export of BAs, downregulates NTCP repressing the uptake of BAs by the liver, finally increases the expression of OST-α/β involved in BAs excretion from the liver to the portal vein and in intestinal reuptake. MYO5B, responsible for a form of PFIC and microvillous inclusion disease, interacts with RAB11A, altering the targeting of BSEP to the canalicular membrane via ARE; mutations in genes encoding RE-associated proteins such as MYO5B, VPS33B, and VIPAR (arthrogryposis, renal dysfunction and cholestasis syndrome—ARC) highlights the role of the RE in establishment and maintenance of hepatocyte polarity. BAs are carried into the hepatocyte by NTCP, OST-α, and OST-β on the basolateral membrane. Instead, ASBT on the ileal enterocyte reabsorbs approximately 95% of BAs, which enter the portal circulation via enterocyte transporters OST-α, OST-β, and MRP3. Mutations in SLC51A encoding the OSTα-OSTβ proteins cause PFIC6. Together with FXR, TGR5 is a primary BAS-sensing receptor involved in the interaction between BAs and microbiota; it is a negative regulator of the HCC envelope through its anti-inflammatory properties and abilities to guarantee correct homeostasis of BAs. SLC25A13 gene encodes the calcium-binding protein citrin, an aspartate–glutamate carrier sited within the inner mitochondrial membrane. Citrin plays a crucial role in protein, nucleotide, and urea synthesis in several metabolic pathways. Mutations in SLC25A13 lead to neonatal intrahepatic cholestasis caused by citrin deficiency (NICCD) and increased susceptibility to HBCs. Cell–cell Jagged/Notch interactions are critical for the differentiation of cells in the early phases of development. The ligand–receptor link induces proteolytic cleavage of the Notch receptor and release of the NICD. The NICD translocates into the nucleus where it activates RBPJκ, thus promoting Notch target genes’ transcription, including HNF1B. The persistent over-activation of Notch way in hepatic precursor cells leads to downstream RBPJk-dependent transcription activity, failing repair cell damage, induction of liver fibrosis and secondary HCC. Mutations in JAG1 and NOTCH2 genes are responsible for Alagille syndrome, while HNF1B is a target gene upregulated by NOTCH signalling. HNF1B regulates the differentiation of hepatoblasts into ductal plate cells and the inclusion of the developing duct into the portal space; mutations in the HNF1B gene have been associated with renal cysts and diabetes syndrome neonatal or late-onset cholestasis and some tumours, including liver cancer. CFTR (responsible for cystic fibrosis) is a chloride channel expressed by secretory epithelia, including the biliary epithelium in the liver. Furthermore, mutations affecting the function of CFTR can cause a cholestatic disorder: biliary architecture changes, severe sclerosing cholangitis, focal biliary cirrhosis and multi-lobular biliary cirrhosis complicated by portal hypertension are features of cystic fibrosis liver disease (CFLD). Finally, we omitted KIF12 in the figure since its localization in the Golgi apparatus and plasma membrane is uncertain: mutations in the KIF12 gene are associated with PFIC8. Abbreviations: ARE; apical recycling endosome; ASBT, apical sodium-dependent bile acid transporter; AP, amino-phospholipids; BAs, bile acids; BSEP, bile salt export pump protein; CFTR, cystic fibrosis transmembrane conductance regulator; CYP7A1, cholesterol 7α-monooxygenase; ER, endoplasmic reticulum; FGF19, fibroblast growth factor 19; FGFR14, fibroblast growth factor receptor 4; FIC 1, familial intrahepatic cholestasis deficiency type 1 protein; FXR, farnesoid X receptor; HNF-1B, Hepatocyte Nuclear Factor-1beta; JAG-2, Jagged Canonical Notch Ligand-2; KIF12, kinesin family member 12; MDR, multidrug resistance protein; MRP, multidrug resistance protein; NICD, Notch intracellular domain; NOTCH-1,2, Notch homolog-1,2 translocation-associated; NTCP, sodium taurocholate cotransporting polypeptide; OATP, organic anion transporting polypeptide; OST α/β, organic solute transporter alpha/beta; PC, phosphatidylcholine; PE, phosphatidylethanolamine; PS, phosphatidylserine; PFIC, progressive familial intrahepatic cholestasis; RBPjk, recombining binding protein suppressor of hairless; SL25A13, solute carrier family 25 member 13; TGR5, G-protein-coupled bile acid receptor; TJP2, tight junction protein 2 gene; USP53, ubiquitin-specific peptidase 53; VIPAR, VPS33B interacting protein, apical–basal polarity regulator; VPS33B, vacuolar protein sorting associated protein 33B [,,,].
Paper: Genetics in Familial Intrahepatic Cholestasis: Clinical Patterns and Development of Liver and Biliary Cancers: A Review of the Literature. Giovanni Vitale, et al. Cancers (Basel). 2022 Jul;14(14):3421. PMC9322180, F1
Pathway figure: Genetics in Familial Intrahepatic Cholestasis: Clinical Patterns and Development of Liver and Biliary Cancers: A Review of the Literature
